Peptidoglycan recycling in Nitrosospira multiformis (strain ATCC 25196 / NCIMB 11849 / C 71)

Class: Cell wall biogenesis

Member: Anhydro-N-acetylmuramic acid kinase, gene anmK (Nmul_A0555), UniProt Q2YBK8, EC 2.7.1.170
  1,6-anhydro-N-acetyl-beta-muramate + ATP + H2O = N-acetyl-D-muramate 6-phosphate + ADP + H(+) [RHEA:24952]
  Evidence for the pathway: by sequence model
Member: Beta-hexosaminidase, gene nagZ (Nmul_A1761), UniProt Q2Y863, EC 3.2.1.52
  Hydrolysis of terminal non-reducing N-acetyl-D-hexosamine residues in N-acetyl-beta-D-hexosaminides.
  Location: Cytoplasm
  Evidence for the pathway: by sequence model
